superpathway of N-acetylglucosamine, N-acetylmannosamine and N-acetylneuraminate degradation

Organism: Escherichia coli K-12 MG1655
Source: EcoCyc 27.1

Identifier: GLCMANNANAUT-PWY
Synonyms: N-acetylglucosamine, N-acetylmannosamine and N-acetylneuraminic acid dissimilation
Pathway class: Amines and Polyamines Degradation
Sub-pathways: N-acetylneuraminate and N-acetylmannosamine degradation I; N-acetylglucosamine degradation I
Linked pathways: N-acetylneuraminate -> N-acetylneuraminate:H+ symporter; N-acetyl-D-glucosamine-6-phosphate -> an [HPr protein]-Nπ-phospho-L-histidine [in] + N-acetyl-D-glucosamine [out] => an [HPr]-L-histidine [in] + N-acetyl-D-glucosamine-6-phosphate [in]; β-D-fructofuranose 6-phosphate -> glycolysis I (from glucose 6-phosphate)
Evidence: experimental

Summary:
Amino sugars are components of the cell surface structures of E. coli. They can also be utilized as carbon and nitrogen sources. N-acetylglucosamine, -mannosamine and -neuraminic acid can all be transported into the cell and metabolized. The three dissimilation pathways converge at N-acetylglucosamine-6-phosphate. [PMID 9864311]

Reactions in order:
[N-acetylneuraminate and N-acetylmannosamine degradation I]
1. N-acetyl-β-neuraminate <=> aceneuramate (RXN0-7389)
   enzyme: N-acetylneuraminate anomerase, encoded by nanQ (b3221); cofactors: Zn2+; evidence: experimental, PMID 33895133
2. aceneuramate => N-acetyl-D-mannosamine + pyruvate (EC 4.1.3.3; RXN0-7390)
   enzyme: N-acetylneuraminate lyase, encoded by nanA (b3225); inhibited by pyruvate (competitive), 4-oxo-N-acetylneuraminate (competitive), DL-glyceraldehyde (competitive), Fe2+, p-chloromercuribenzoate, diethylpyrocarbonate, dihydroxyacetone (competitive), hydroxypyruvate (irreversible), Cu2+, N-bromosuccinimide; evidence: experimental, PMID 3902799, 3522555, 6389524, 1646603, 1458058, 9047371, 20826162, 33895133. Note: Purification of the enzyme reported in [PMID 6389524] was from E. coli strain AKU 0007.  The equilibrium constant is 79 mM, favoring the direction of NeuNAc cleavage, and is dependent on the initial substrate concentration. The cleavage reaction is favored under lower substrate concentrations [PMID 6389524].
3. N-acetyl-D-mannosamine + ATP => H+ + N-acetyl-D-mannosamine 6-phosphate + ADP (EC 2.7.1.60; NANK-RXN)
   enzyme: N-acetylmannosamine kinase, encoded by nanK (b3222); Km D-mannose 84000 µM, D-glucose 18000 µM, N-acetyl-D-mannosamine 310 µM, N-acetyl-D-mannosamine 360 µM, ATP 260 µM, D-glucose 20000 µM, ATP 510 µM; kcat D-mannose 25 /s, D-glucose 9.1 /s, N-acetyl-D-mannosamine 83 /s, N-acetyl-D-mannosamine 56 /s, D-glucose 22 /s; evidence: experimental, PMID 15157072, 17979299. Note: The enzyme from Salmonella typhimurium has been purified and characterized [PMID 4889177].   Cloning and overexpression of nanK from E. coli K1 also yielded active enzyme [PMID 14617154].
4. N-acetyl-D-mannosamine 6-phosphate <=> N-acetyl-D-glucosamine-6-phosphate (EC 5.1.3.9; NANE-RXN)
   enzyme: N-acetylmannosamine-6-phosphate 2-epimerase, encoded by nanE (b3223); evidence: computational, experimental, PMID 9864311, 14617154. Note: NanE purified from E. coli K1 shows N-acetylmannosamine-6-phosphate epimerase activity in vitro [PMID 14617154]. Because the amino acid sequence of NanE from many E. coli strains, including pathogenic isolates, is 100% identical to that of the E. coli K-12 NanE, it is given an experimental evidence code here.
[N-acetylglucosamine degradation I]
5. N-acetyl-D-glucosamine-6-phosphate + H2O => D-glucosamine-6-phosphate + acetate (EC 3.5.1.25; NAG6PDEACET-RXN)
   enzyme: N-acetylglucosamine-6-phosphate deacetylase, encoded by nagA (b0677); cofactors: Zn2+; inhibited by D-glucosamine-6-phosphate (noncompetitive), acetate (competitive), β-D-fructofuranose 6-phosphate; Km acetate 20000 µM, N-acetyl-D-glucosamine-6-phosphate 100 µM, N-acetyl-D-glucosamine-6-phosphate 200 µM, N-acetyl-D-glucosamine-6-phosphate 230 µM, N-acetyl-D-glucosamine-6-phosphate 300 µM, N-acetyl-D-glucosamine-6-phosphate 400 µM, N-acetyl-D-glucosamine-6-phosphate 640 µM, N-acetyl-D-glucosamine-6-phosphate 800 µM, N-acetyl-D-glucosamine-6-phosphate 80 µM; kcat N-acetyl-D-glucosamine-6-phosphate 35 /s, N-acetyl-D-glucosamine-6-phosphate 41 /s, N-acetyl-D-glucosamine-6-phosphate 58 /s, N-acetyl-D-glucosamine-6-phosphate 92 /s, N-acetyl-D-glucosamine-6-phosphate 96 /s, N-acetyl-D-glucosamine-6-phosphate 105 /s, N-acetyl-D-glucosamine-6-phosphate 163 /s, N-acetyl-D-glucosamine-6-phosphate 177 /s; evidence: experimental, PMID 4861885, 9143339, 16630633, 16568996, 17567047. Note: The purified enzyme can catalyze the reverse reaction is measurable in vitro, but it is probably physiologically insignificant [PMID 9143339].
6. D-glucosamine-6-phosphate + H2O <=> ammonium + β-D-fructofuranose 6-phosphate (EC 3.5.99.6; GLUCOSAMINE-6-P-DEAMIN-RXN)
   enzyme: glucosamine-6-phosphate deaminase, encoded by nagB (b0678); activated by probable N-acetylmannosamine-6-phosphate 2-epimerase (allosteric), PTSH-MONOMER (allosteric), uridylyl-[protein PII-1] (allosteric), N-acetyl-D-glucosamine-6-phosphate (allosteric); inhibited by 2-deoxy-2-amino glucitol-6-phosphate (competitive); Km α-D-glucosamine 6-phosphate 850 µM, α-D-glucosamine 6-phosphate 400 µM; kcat α-D-glucosamine 6-phosphate 220 /s; evidence: experimental, PMID 4861885, 322702, 1734962, 8240271, 7742311, 9601045, 10926504, 11513596, 11594728, 12051945, 14678787, 16168949, 16285712, 15667206, 27002132, 28634232, 29229699. Note: The enzyme from E. coli B was first isolated and later purified to homogeneity and characterized [PMID 13549465, 6375729, 2821923, 2111170].  Glucosamine-6-phosphate deaminase shows a preference for the α anomer of glucosamine-6-phosphate [PMID 322702].

Genes (7): nanQ, nanA, nanK, nanE, nagA, nagB, nanM
